A KEGG ortholog group

[Reactions catalysed]
  3-Hydroxy-9,10-secoandrosta-1,3,5(10)-triene-9,17-dione + Reduced FMN + Oxygen <=> 3,4-Dihydroxy-9,10-secoandrosta-1,3,5(10)-triene-9,17-dione + FMN + H2O (R09819)

[Pathways]
  Steroid degradation (map00984)
  Metabolic pathways (map01100)

Name of this ortholog: 3-hydroxy-9,10-secoandrosta-1,3,5(10)-triene-9,17-dione monooxygenase reductase component
KEGG ortholog K16048
Symbol: hsaB
EC: 1.5.1.-

[Genes in model organisms]
  Mycobacterium tuberculosis H37Rv: hsaB

[Cross-references]
  COG: COG1853

[References]
  Dresen C et al. A flavin-dependent monooxygenase from Mycobacterium tuberculosis involved in cholesterol catabolism. J Biol Chem 285:22264-75 (2010) PMID:20448045
  Ouellet H et al. Cholesterol catabolism as a therapeutic target in Mycobacterium tuberculosis. Trends Microbiol 19:530-9 (2011) PMID:21924910
